AKR1C1: pathway-derived functional interactions
Reactome functional interaction network. Organism: Homo sapiens.

- AKR1C1 acts on [catalysis] RBP2.
- AKR1C1 is acted on by [expression control] POU2F1.